# Neurofacioskeletal syndrome with or without renal agenesis
KEGG disease H02744
Category: Congenital malformation

Neurofacioskeletal syndrome with or without renal agenesis (NFSRA) is a syndrome characterized by developmental delay, corpus callosum agenesis or hypoplasia, facial dysmorphism, short stature, and other skeletal abnormalities. The majority of patients have renal agenesis. It has been reported that mutations in HS2ST1 cause this syndrome. HS2ST1 is one of several specialized enzymes required for heparan sulfate synthesis and catalyzes the transfer of the sulfate groups to the sugar moiety of heparan sulfate.

Genes:
HS2ST1 (heparan sulfate 2-O-sulfotransferase 1)

Classification:
Human diseases in ICD-11 classification > 20 Developmental anomalies > Multiple developmental anomalies or syndromes > LD2E  Syndromes with structural anomalies due to inborn errors of metabolism

Cross-references:
ICD-11: LD2E
OMIM: 619194

References:
Schneeberger PE et al. Bi-allelic Pathogenic Variants in HS2ST1 Cause a Syndrome Characterized by Developmental Delay and Corpus Callosum, Skeletal, and Renal Abnormalities. Am J Hum Genet 107:1044-1061 (2020) doi:10.1016/j.ajhg.2020.10.007
